Proposed model illustrating the network of molecular mechanisms governed by miR-1 during early differentiation of the cardiac sinoatrial region
miR-1 as a Key Epigenetic Regulator in Early Differentiation of Cardiac Sinoatrial Region. Carlos García-Padilla, et al. Int J Mol Sci. 2024 Jun;25(12). PMC11204236, F11

Proposed model illustrating the network of molecular mechanisms governed by miR-1 during early differentiation of the cardiac sinoatrial region. Solid lines indicate our results from this work. Dashed lines correspond to previous studies in different research fields referred in the Section 3. Our model indicates that miR-1 plays a crucial role repressing Mef2c through modulation of Hdac4, Calm1 and Erk2/Mapk1. In these molecular mechanisms, miR-1 modulates opposite effects between Calm1 and NCoR1/SMRT on nuclear HDAC4 (nHDAC4), thus increasing Mef2c’s interaction with nHDAC4, which inhibits Mef2c expression. Also, miR-1 suppresses Erk2/Mapk1 and, consequently, diminishes MEF2C activity. Additionally, our model indicates that RA function is modulated by miR-1, thus promoting the expression of RA target genes Tbx5, Gata4, Amhc1 and Rarβ. Moreover, miR-1 increases CrabpII and suppresses CrabpI, thus increasing RA activity. The presence of RA disrupts the interaction of nHDAC4-NCoR1/SMRT with RARs, thus allowing transcription of RARs target genes. Also, miR-1 represses Calm1’s capability to inhibit RARs’ activity, thus enhancing the expression of RA target genes. In our model, miR-1 modulates the opposite actions between RA and MEF2C, promoting the RA signaling pathway and suppressing MEF2C activity to allow properly assign cells to their cardiac chamber. OFT: outflow tract, V: ventricular region, SA: sinoatrial region, P: phosphorylate

Automatic matches of the figure's words to Homo sapiens gene names (unchecked): MEF2C, CALM1, MED1, NCOR1, TBX5, GATA4
